Receptor: Acvr1b+Acvr2b
Organism: Mus musculus

Ligands in cell-cell communication lists:
- Gdf11 (Growth/differentiation factor 11): listed by CellChatDB v2, LIANA mouse consensus; GDF signalling; secreted signaling; KEGG: mmu04350
- Inhba+Inhbb: listed by CellChatDB v2, LIANA mouse consensus; ACTIVIN signalling; secreted signaling; PMID 2457849, 22991378
- Inhbc (Inhibin beta C chain): listed by CellChatDB v2, LIANA mouse consensus; ACTIVIN signalling; secreted signaling; KEGG: mmu04350
- Inhbe (Inhibin beta E chain): listed by CellChatDB v2, LIANA mouse consensus; ACTIVIN signalling; secreted signaling; KEGG: mmu04350
- Mstn (Growth/differentiation factor 8): listed by CellChatDB v2, LIANA mouse consensus; MSTN signalling; secreted signaling; KEGG: mmu04060
- Gdf1 (Embryonic growth/differentiation factor 1): listed by LIANA mouse consensus
- Gdf10 (Growth/differentiation factor 10): listed by LIANA mouse consensus
- Gdf3 (Growth/differentiation factor 3): listed by LIANA mouse consensus
- Inhba (Inhibin beta A chain): listed by CellChatDB v2; ACTIVIN signalling; secreted signaling; KEGG: mmu04350
- Inhbb (Inhibin beta B chain): listed by CellChatDB v2; ACTIVIN signalling; secreted signaling; KEGG: mmu04350
- Nodal (Nodal): listed by LIANA mouse consensus